biotin---[propionyl-CoA-carboxylase (ATP-hydrolysing)] ligase
EC 6.3.4.10
Class: Ligases > Forming carbon-nitrogen bonds > Other carbon-nitrogen ligases
Systematic name: biotin:apo-[propanoyl-CoA:carbon-dioxide ligase (ADP-forming)] ligase (AMP-forming)
Also called: biotin-[propionyl-CoA-carboxylase (ATP-hydrolysing)] synthetase; biotin-propionyl coenzyme A carboxylase synthetase; propionyl coenzyme A holocarboxylase synthetase

Reaction:
* ATP + biotin + apo-[propionyl-CoA:carbon-dioxide ligase (ADP-forming)] = AMP + diphosphate + [propionyl-CoA:carbon-dioxide ligase (ADP-forming)]

Reactions in KEGG:
* ATP + Biotin <=> Diphosphate + Biotinyl-5'-AMP (R01074)
* Biotinyl-5'-AMP + Apo-[carboxylase] <=> AMP + Holo-[carboxylase] (R05145)
* ATP + Biotin + Apo-[propionyl-CoA:carbon-dioxide ligase (ADP-forming)] <=> AMP + Diphosphate + [Propionyl-CoA:carbon-dioxide ligase (ADP-forming)] (R04582)

Substrates:
* ATP; biotin; apo-[propionyl-CoA:carbon-dioxide ligase (ADP-forming)]

Products:
* AMP; diphosphate; [propionyl-CoA:carbon-dioxide ligase (ADP-forming)]

Pathways:
* Biotin metabolism (map00780)
* Metabolic pathways (map01100)

Orthologs:
* biotin---protein ligase (HLCS, K01942): human HLCS; budding yeast BPL1; Arabidopsis HCS2, HCS1

History:
* EC 6.3.4.10 created 1972

References:
* SIEGEL L et al. THE ENZYMATIC SYNTHESIS OF PROPIONYL COENZYME A HOLOCARBOXYLASE FROM D-BIOTINYL 5'-ADENYLATE AND THE APOCARBOXYLASE. J Biol Chem 240:1025-31 (1965) PMID:14284697
